Pathway figure: When Viruses Cross Developmental Pathways
Paper: When Viruses Cross Developmental Pathways. Pankaj Trivedi, et al. Front Cell Dev Biol. 2021;9:691644. PMC8375270, F1
Automatic matches of the figure's words to Homo sapiens gene names (unchecked): SMO, SUFU, SHH, IHH, DHH, GLI1

Caption: Overview of the Hedgehog (HH) signaling pathway and modulation by oncoviruses. On the left, in the absence of HH ligands (SHH, IHH, and DHH), the HH receptor Patched (PTCH) keeps the pathway off (OFF) by inhibiting Smoothened (SMO), and keeping the glioma-associated oncogene (GLI) transcription factors in an inactive form (GLI-R). In the middle, binding of HH ligand to HH receptor, PTCH, turns the pathway on (ON), and inhibits its activity, relieving the repression of SMO, which converts full-length GLI (GLI-FL) into a transcriptional activator (GLI-A). In vertebrates, cilia are required for production of GLI-repressor (GLI-R) and/or GLI-activator (GLI-A). On the left, viruses hyperactivate HH signaling with multiple mechanisms (VIRUS MEDIATED). EBV, Epstein Barr Virus; HBV, Hepatitis B Virus; HCV, Hepatitis C Virus; HPV, Human Papilloma Virus, KSHV, Kaposi’s Sarcoma-associated Herpes Virus; MCPyV, Merkel Cell Polyoma Virus.
